Ginkgoic acid (cpd07680) in ModelSEED biochemistry

formula C22H33O3, charge -1, mass 345.0; SMILES CCCCCC/C=C\CCCCCCCc1cccc(O)c1C(=O)[O-]; InChIKey YXHVCZZLWZYHSA-FPLPWBNLSA-M

Synonyms: Ginkgolic acid; ginkgolic acid

KEGG C10794

Formed in:
- 2,4-dihydroxy-6-[(8Z)-pentadec-8-en-1-yl]benzoate <=> Ginkgoic acid (rxn28845)
Consumed in:
- Ginkgoic acid <=> CO2 + 3-[(8Z)-pentadec-8-en-1-yl]benzene-1,2-diol (rxn28846)